Organism: Homo sapiens
Source: UniProt location, location

Members (42):
ANXA2, ANXA2P2, COL18A1, COL28A1, COL4A1, COL4A2, COL4A3, COL4A4, COL4A5, COL4A6, COL7A1, COL8A1, COL8A2, EFEMP2, EGFL6, FREM1, HMCN1, HSPG2, LAD1, LAMA1, LAMA2, LAMA3, LAMA4, LAMA5, LAMB1, LAMB2, LAMB3, LAMB4, LAMC1, LAMC2, LAMC3, LOXL2, NID1, NID2, NTN4, PXDN, SMOC1, SMOC2, SPARC, TINAG, VWA1, VWC2

Category: Basement membrane